ceramide-1-phosphate transfer protein
KEGG ortholog K27909
Symbol: CPTP, GLTPD

Genes in model organisms
  Homo sapiens (human): GLTPD2, CPTP
  Drosophila melanogaster (fruit fly): CG30392
  Arabidopsis thaliana (thale cress): ACD11
  Oryza sativa japonica (Japanese rice): 4334340
